Gnat2 mouse PMID:29518352
GO-CAM causal activity model. Organism: Mus musculus.

Activities:
1. activity of Gnat2 [mutant phenotype: PMID 29518352]
   is causally upstream of or within cone retinal bipolar cell differentiation [mutant phenotype: PMID 29518352]

2. activity of Gnat2 [mutant phenotype: PMID 29518352]
   is causally upstream of or within phototransduction [mutant phenotype: PMID 29518352]

3. activity of Gnat2 [mutant phenotype: PMID 29518352]
   is causally upstream of or within response to light intensity [mutant phenotype: PMID 29518352]

4. activity of Gnat2 [mutant phenotype: PMID 29518352]
   is causally upstream of or within visual perception [mutant phenotype: PMID 29518352]

Gene products: Gnat2